ADCY2 (Homo sapiens): relations recorded in HumanCyc
These relations were computed from reaction records, so a cited paper may support only one of the underlying steps.

ADCY2 catalyses a step that follows the step catalysed by ATP5F1A [PMID 12110673]; ATP5F1B [PMID 12110673]; ATP5F1C [PMID 12110673]; ATP5F1D [PMID 12110673]; ATP5F1E [PMID 12110673]; ATP5MC1 [PMID 12110673]; ATP5MC2 [PMID 12110673]; ATP5MC3 [PMID 12110673]; ATP5ME [PMID 12110673]; ATP5MF [PMID 12110673]; ATP5MG [PMID 12110673]; ATP5PB [PMID 12110673]; ATP5PD [PMID 12110673]; ATP5PF [PMID 12110673]; ATP5PO [PMID 12110673]; ATP6V0A1 [PMID 9572882, 9916796, 10888887, 18157129, 18632794, 19113919]; ATP6V0B [PMID 9572882, 9916796, 10888887, 18157129, 18632794, 19113919]; ATP6V0C [PMID 9572882, 9916796, 10888887, 18157129, 18632794, 19113919]; ATP6V0D1 [PMID 9572882, 9916796, 10888887, 18157129, 18632794, 19113919]; ATP6V0E1 [PMID 9572882, 9916796, 10888887, 18157129, 18632794, 19113919]; ATP6V1A [PMID 9572882, 9916796, 10888887, 18157129, 18632794, 19113919]; ATP6V1B2 [PMID 9572882, 9916796, 10888887, 18157129, 18632794, 19113919]; ATP6V1C1 [PMID 9572882, 9916796, 10888887, 18157129, 18632794, 19113919]; ATP6V1D [PMID 9572882, 9916796, 10888887, 18157129, 18632794, 19113919]; ATP6V1E1 [PMID 9572882, 9916796, 10888887, 18157129, 18632794, 19113919].
ADCY2 catalyses a step that follows the step catalysed by ATP6V1F [PMID 9572882, 9916796, 10888887, 18157129, 18632794, 19113919]; ATP6V1G1 [PMID 9572882, 9916796, 10888887, 18157129, 18632794, 19113919]; ATP6V1H [PMID 9572882, 9916796, 10888887, 18157129, 18632794, 19113919]; ATPAF1 [PMID 12110673]; ATPAF2 [PMID 12110673]; MT-ATP6 [PMID 12110673]; MT-ATP8 [PMID 12110673]; NUDT10 [PMID 12121577]; NUDT11 [PMID 12121577]; NUDT5 [PMID 27257257]; PKLR [PMID 1677768, 1896471, 2001286, 2040271, 2114169, 3104109 and 27 more]; PKM [PMID 1677768, 1854723, 1896471, 2001286, 2040271, 2114169 and 28 more]; VDAC1; VDAC2; VDAC3; VPS9D1 [PMID 12110673].
ADCY2 controls consumption of ATP(4-) [PMID 1677768, 2001286, 2114169, 3104109, 6328915, 7589461 and 19 more].
ADCY2 controls production of 3',5'-cyclic AMP(1-) [PMID 1677768, 2001286, 2114169, 3104109, 6328915, 7589461 and 19 more].